Ortholog: antitoxin ParD1/3/4
KEGG ortholog K07746
Symbol: parD1_3_4

[Genes in model organisms]
Mycobacterium tuberculosis H37Rv: parD1
